Losartan
Canis lupus familiaris, Comparative Toxicogenomics Database, MeSH D019808

Losartan results in increased expression of protein:
- REN (PMID 10483973)

Effects on cell and tissue processes:
- Losartan results in decreased regulation of blood pressure, in Cardiovascular System (PMID 8866902)
- Losartan inhibits the reaction [15-Hydroxy-11 alpha,9 alpha-(epoxymethano)prosta-5,13-dienoic Acid results in increased vasoconstriction], in Coronary Vessels (PMID 10604953)
